Estradiol
Tachysurus fulvidraco, Comparative Toxicogenomics Database, MeSH D004958

Effects on cell and tissue processes:
- [Diethylstilbestrol results in decreased estrogen biosynthetic process] which results in decreased abundance of Estradiol, in Plasma (PMID 28960386)
